A biochemical reaction

[Equation]
S-Adenosyl-L-methionine + (R,S)-Norcoclaurine <=> S-Adenosyl-L-homocysteine + (R,S)-Coclaurine

[Compounds]
S-Adenosyl-L-methionine (C00019, C15H22N6O5S)
S-Adenosyl-L-homocysteine (C00021, C14H20N6O5S)
(R,S)-Norcoclaurine (C06346, C16H17NO3)
(R,S)-Coclaurine (C06348, C17H19NO3)

[Substrate-product pairs]
S-Adenosyl-L-methionine / S-Adenosyl-L-homocysteine (RC00003)
(R,S)-Norcoclaurine / (R,S)-Coclaurine (RC00392)

Name of this reaction: S-adenosyl-L-methionine:(RS)-norcoclaurine 6-O-methyltransferase
KEGG reaction R05162

[Enzymes]
(RS)-norcoclaurine 6-O-methyltransferase (EC 2.1.1.128)

[Cross-references]
RHEA: 19944
